Caption: Brief schematic representation of the sialic acid biosynthesis pathway. Glucose is converted into uridine diphosphate–N-acetylglucosamine (UDP-GlcNAc) through a number of enzymatic steps (not shown), which is converted to N-acetyl-D-mannosamine (ManNAc) via a rate-limiting reaction calalyzed by GNE. ManNAc undergoes conversion to cytidine monophosphate–sialic acid (CMP-sialic acid), which provides feedback inhibition to the rate-limiting GNE-calalyzed reaction. Exogenous ManNAc supplements enters the pathway after this rate limiting step. A substantial part of the sialic acid is incorporated into N- and O-linked glycan residues in structural and secreted glycoproteins. Modified from Luchansky et al with permission of The American Society for Biochemistry and Molecular Biology.
Paper: New Insights Into Human Minimal Change Disease: Lessons From Animal Models. Sumant S. Chugh, et al. Am J Kidney Dis. ;59(2):284-292. PMC3253318, Figure 5
Pathway figure: Brief schematic representation of the sialic acid biosynthesis pathway
